Vesicular glutamate transporter 2 (gene SLC17A6, UniProt Q9P2U8, HMDBP03946, locus 11p14.3); also called Differentiation-associated BNPI, Differentiation-associated Na(+)-dependent inorganic phosphate cotransporter, Solute carrier family 17 member 6, VGluT2

Organism: Homo sapiens
Location: Cytoplasmic vesicle; Membrane; Multi-pass membrane protein (Potential); secretory vesicle; Cell junction; synapse; synaptosome; synaptic vesicle membrane
General function: Involved in transmembrane transport
Specific function: Mediates the uptake of glutamate into synaptic vesicles at presynaptic nerve terminals of excitatory neural cells. May also mediate the transport of inorganic phosphate.
Domains: MFS_1 (PF07690)

Pathways
Glutamatergic synapse (map04724); Nicotine addiction (map05033); Retrograde endocannabinoid signaling (map04723); Synaptic vesicle cycle (map04721)

Associated metabolites
Sodium

Gene Ontology
Biological process: transmembrane transport; neurotransmitter uptake; ion transport; sodium ion transport
Cellular component: synaptic vesicle membrane; integral to membrane; early endosome; cell junction; neuron projection
Molecular function: L-glutamate transmembrane transporter activity; symporter activity
Process: transmembrane transport; transport; establishment of localization

References
PMID 15489334, PMID 16959974, PMID 16554811, PMID 10820226, PMID 11698620